Two models for Gpa2 regulation of Schizosaccharomyces pombe adenylate cyclase
Direct activation of fission yeast adenylate cyclase by the Gpa2 Gα of the glucose signaling pathway. F. Douglas Ivey, et al. Proc Natl Acad Sci U S A. 2005 Apr 26;102(17):6108-6113. PMC1087962, F5

Two models for Gpa2 regulation of Schizosaccharomyces pombe adenylate cyclase. (A) Gpa2, in its GDP- or GTP-bound form, binds the N-terminal domain of adenylate cyclase. GTP loading onto Gpa2 triggers a change in adenylate cyclase to overcome an inhibitory effect of the N terminus on the catalytic domain at the C terminus. (B) GDP-Gpa2 binding to adenylate cyclase facilitates binding of the activated GTP-Gpa2 to both the N-terminal domain and to a site within the catalytic domain that stimulates adenylate cyclase activity.
